Pentoxifylline (JAN/USP/INN)
KEGG drug D00501
Also called: Pentoxil (TN); Trental (TN)

[Properties]
  Formula: C13H18N4O3
  Exact mass: 278.1379
  Mol weight: 278.31

[Efficacy]
  Vasodilator

[Diseases]
  Chronic occlusive arterial disease

[Class]
  Respiratory system agent
  DG01616  Xanthine derivative
  DG01614  Xanthine-type vasodilator

[Classification]
  Anatomical Therapeutic Chemical (ATC) classification > C CARDIOVASCULAR SYSTEM > C04 PERIPHERAL VASODILATORS > C04A PERIPHERAL VASODILATORS > C04AD Purine derivatives > C04AD03 Pentoxifylline
  USP drug classification > Cardiovascular Agents > Cardiovascular Agents, Other > Pentoxifylline
  Drug groups > Respiratory system agent > DG01616  Xanthine derivative > DG01614  Xanthine-type vasodilator

[Comment]
  Xanthine derivative
  Same as: C07424
  ATC code: C04AD03
  Product: D00501<US>

[Cross-references]
  CAS: 6493-05-6
  PubChem: 7847567
  ChEBI: 7986
  PDB-CCD: PNX[PDBj]
  LigandBox: D00501
  J-GLOBAL: J3.419C
